Pathway figure: Main mammalian mitogen-activated protein (MAP) kinase signalling pathways
Paper: Importance of ERK1/2 in Regulation of Protein Translation during Oocyte Meiosis. Jaroslav Kalous, et al. Int J Mol Sci. 2018 Mar;19(3):698. PMC5877559, F2
Candidate Homo sapiens genes, from OCR of the figure and alias matching: ANGPT1, ANGPT2, ANGPT4, AREG, BDNF, CSF1, EFNA1, EFNA2, EFNA3, EFNA4, EFNA5, EGF, EREG, FGF1, FGF10, FGF16, FGF17, FGF18, FGF19, FGF2, FGF20, FGF21, FGF22, FGF23, FGF3, FGF4, FGF5, FGF6, FGF7, FGF8, FGF9, FLT3LG, HGF, IGF1, IGF2, INS, KITLG, NGF, NTF3, NTF4, PDGFA, PDGFB, PDGFC, PDGFD, PGF, TGFA, VEGFA, VEGFB, VEGFC, VEGFD, ZHX2, ARAF, BRAF, RAF1, MAP3K1, MAP3K3, MAP3K7, NR2C2, MAP2K4, MAP2K7, MAP3K2, MAPK3, CRK, MAPK14, MAPK1, AIMP2, GRAP2, AHSA1, POLDIP2, MAPK11, MAPK12, MAPK13, MAPK8, MAPK9, MAPK10

Caption: Schematic diagram of main mammalian mitogen-activated protein (MAP) kinase signalling pathways. Extracellular stimuli activate the MAP kinase pathways through mechanisms mediated by GTPases. Once MAP kinase kinase kinases (MAPKKKs), such as RAF proto-oncogene serine/threonine-protein kinase (Raf), mitogen-activated protein kinase kinase kinase 1 (MEKK1/3) and TAK (transforming growth factor β (TGFβ)-activated kinase) are activated, they phosphorylate MAP kinase kinases (MAPKKs) which then phosphorylate and activate the extracellular signal-regulated kinases 1 and 2 (ERK1/2), c-JUN N-terminal kinases (JNKs) and p38 kinases. Activated MAP kinases can translocate to the nucleus to phosphorylate a number of transcription factors. The ERK1/2 pathway is predominantly activated by growth factors, whereas stress and inflammatory cytokines preferentially activate the JNKs and p38 pathways. Arrows indicate direct stimulatory modification. UV: ultraviolet.
